Operon: leuQPV
Species: Escherichia coli K-12 MG1655
Database: RegulonDB 14.5
Location: 4606079-4606401, reverse strand
Promoter sequences: the transcription start is the capital letter

Genes in order:
1. leuQ (b4370): tRNA-Leu(CAG)
2. leuP (b4369): tRNA-Leu(CAG)
3. leuV (b4368): tRNA-Leu(CAG)

Transcription units:
- leuV; repressed by ppGpp. Unrated evidence, PMID 7680341.
- leuQ, leuP, leuV, from promoter leuQp (sigma70), start -31 from leuQ, sequence cacctctgtcgataattaactattgacgaaaagctgaaaaccactagaatgcgcctccgtGgtagcaattctttttaagaa; activated by Fis. Strong evidence, PMID 17981836, 31964733.
